Pathway: pyruvate fermentation to lactate
Organism: Geobacillus kaustophilus (strain HTA426)

Class: Fermentation

Sub-pathway: (S)-lactate from pyruvate
Step 1 of 1: L-lactate dehydrogenase, gene ldh (GK0475), UniProt Q5L2S0, EC 1.1.1.27
  (S)-lactate + NAD(+) = pyruvate + NADH + H(+) [RHEA:23444]
  Regulation: Allosterically activated by fructose 1,6-bisphosphate (FBP).
  Location: Cytoplasm
  Function: Catalyzes the conversion of lactate to pyruvate.
  Evidence for the pathway: by sequence model
